A biochemical reaction

Equation
(+)-cis-Sabinol + NAD+ <=> (+)-Sabinone + NADH + H+

Compounds
NAD+ (C00003, C21H28N7O14P2)
NADH (C00004, C21H29N7O14P2)
H+ (C00080, H)
(+)-Sabinone (C01868, C10H14O)
(+)-cis-Sabinol (C02213, C10H16O)

Substrate-product pairs
NAD+ / NADH (RC00001)
(+)-Sabinone / (+)-cis-Sabinol (RC00850)

Name of this reaction: (+)-cis-sabinol:NAD+ oxidoreductase
KEGG reaction R03745

Enzymes
(+)-sabinol dehydrogenase (EC 1.1.1.228)

Cross-references
RHEA: 18332
